N-glycolylneuraminic acid
Mus musculus, Comparative Toxicogenomics Database, MeSH C032592

Effects on cell and tissue processes:
- [2-chloroethyl ethyl sulfide affects metabolic process] which results in increased abundance of N-glycolylneuraminic acid, in Plasma (PMID 34534560)
